Reaction: hexadecanoyl-CoA (MNXM1106160) + 2 Ferrocytochrome b5 (MNXM726616) + O2 (MNXM735438) = (9Z)-hexadecenoyl-CoA (MNXM1364251) + 2 Ferricytochrome b5 (MNXM726598) + 2 H2O (WATER)
Not balanced or not checked.

The same reaction in each source database:
- KEGG: Palmitoyl-CoA + 2 Ferrocytochrome b5 + Oxygen + 2 H+ <=> Palmitoleoyl-CoA + 2 Ferricytochrome b5 + 2 H2O

Names: palmitoyl-CoA,ferrocytochrome-b5:oxygen oxidoreductase (9,10-dehydrogenating); stearoyl-CoA 9-desaturase
EC numbers: 1.14.19.1 (stearoyl-CoA 9-desaturase)
Source identifiers: KEGG R12173
MetaNetX MNXR163688
